Source: MetaCyc pathway diagram

Processes:
1. sinapate + UDP-α-D-glucose => UDP + 1-O-sinapoyl-β-D-glucose
   catalysed by: sinapate-1-glucosyltransferase (inhibited by p-chloromercuribenzoate); sinapate-1-glucosyltransferase; sinapate-1-glucosyltransferase (inhibited by p-hydroxymercuribenzoate)
2. 1-O-sinapoyl-β-D-glucose + choline => O-sinapoylcholine + D-glucopyranose
   catalysed by: sinapoylglucose:choline O-sinapoyltransferase; sinapoylglucose:choline O-sinapoyltransferase (inhibited by 4-vinylpyridine, phenylmethanesulfonyl fluoride, Hg2+, Cu2+); sinapoylglucose:choline O-sinapoyltransferase (inhibited by phenylmethanesulfonyl fluoride)
3. H2O + O-sinapoylcholine => H+ + sinapate + choline
   catalysed by: sinapine esterase (needs or is activated by acetylcholine) (inhibited by choline)
4. (S)-malate + 1-O-sinapoyl-β-D-glucose => D-glucopyranose + sinapoyl-(S)-malate
   catalysed by: sinapoylglucose:malate O-sinapoyltransferase; sinapoylglucose:malate O-sinapoyltransferase [vacuole]
5. 2 1-O-sinapoyl-β-D-glucose => 1,2-di-O-sinapoyl-β-D-glucose + D-glucopyranose
   catalysed by: AT2G22980; sinapoylglucose:sinapoylglucose O-sinapoyltransferase (inhibited by 2-mercaptoethanol, L-dithiothreitol); sinapoylglucose:sinapoylglucose O-sinapoyltransferase

Pathway name: sinapate ester biosynthesis

Identifier: PWY-3301
